Caption: Different contrast groups activated ‘hormone signal transduction’ pathway. (a) CTK pathway; (b) ABA signaling pathway; (c) JA signaling pathway. 2.Heat maps showing the log2 expression values of DEGs in each treatment. 3.The color ‘’ indicates a positive regulator of the final expression function, and the color ‘’ indicates a negative regulator of the final expression function. 4.Three different marks indicate that the difference in the expression of DEGs in the corresponding comparison groups reached a significant level. Notes 2–4 below
Paper: Synergistic alleviation effects of salt-tolerant plant growth-promoting rhizobacteria and hydrogen-rich water on salt stress in Pennisetum giganteum
. Shaohua Chu, et al. Front Plant Sci. 2025;16(NA). PMC12605088, F5
Pathway figure: Different contrast groups activated ‘hormone signal transduction’ pathway
